Relations of Homo sapiens carbon dioxide in HumanCyc, through Pathway Commons
The pairs below are inferred automatically from reactions and complexes. Any citations are for those, not for the pair itself.

carbon dioxide is produced from hydrogencarbonate [PMID 120192, 234739, 1311094, 1554744, 2111324, 2169869 and 48 more].